MNXR142923: Ala His exchange

Reaction: Ala His [side 1] = Ala His [side 2]
Mass and charge balanced. Transport between compartments.
Compounds:
- Ala His (MNXM163729; biggM:ala_L_his__L)

The same reaction in each source database:
- BiGG EX_ala_L_his__L_e (Ala His exchange): Ala His C9H14N4O3 [model boundary] = Ala His C9H14N4O3 [extracellular]
